EUK-189
Mus musculus, Comparative Toxicogenomics Database, MeSH C436526

EUK-189 results in decreased susceptibility to gene mutant form:
- Sod2 (PMID 15964507)

Interactions in context:
- EUK-189 inhibits the reaction [SOD2 gene mutant form results in increased expression of AGPAT3 mRNA] (PMID 15964507)
- EUK-189 inhibits the reaction [SOD2 gene mutant form results in decreased expression of CRYAB mRNA] (PMID 15964507)
- EUK-189 inhibits the reaction [SOD2 gene mutant form results in increased expression of FTH1 mRNA] (PMID 15964507)
- EUK-189 inhibits the reaction [SOD2 gene mutant form results in increased expression of FTL1 mRNA] (PMID 15964507)
- EUK-189 inhibits the reaction [SOD2 gene mutant form results in increased expression of GPX3 mRNA] (PMID 15964507)
- EUK-189 inhibits the reaction [SOD2 gene mutant form results in increased expression of GSR mRNA] (PMID 15964507)
- EUK-189 inhibits the reaction [SOD2 gene mutant form results in increased expression of GSTM1 mRNA] (PMID 15964507)
- EUK-189 inhibits the reaction [SOD2 gene mutant form results in increased expression of GSTM2 mRNA] (PMID 15964507)
- EUK-189 inhibits the reaction [SOD2 gene mutant form results in increased expression of GSTM4 mRNA] (PMID 15964507)
- EUK-189 inhibits the reaction [SOD2 gene mutant form results in increased expression of GSTM5 mRNA] (PMID 15964507)
- EUK-189 inhibits the reaction [SOD2 gene mutant form results in increased expression of GSTM6 mRNA] (PMID 15964507)
- EUK-189 inhibits the reaction [SOD2 gene mutant form results in increased expression of GSTO1 mRNA] (PMID 15964507)
- EUK-189 inhibits the reaction [SOD2 gene mutant form results in increased expression of HMOX1 mRNA] (PMID 15964507)
- EUK-189 inhibits the reaction [SOD2 gene mutant form results in increased expression of MGST1 mRNA] (PMID 15964507)
- EUK-189 inhibits the reaction [SOD2 gene mutant form results in increased expression of SELENOP mRNA] (PMID 15964507)
- EUK-189 results in decreased susceptibility to [Iron co-treated with Paraquat co-treated with SNCA gene mutant form] (PMID 21039522)
